RHEA:24694: isoeugenol synthase

Enzyme classification: EC 1.1.1.319, isoeugenol synthase
Equation: (E)-isoeugenol + acetate + NADP(+) = (E)-coniferyl acetate + NADPH
Left side:
- (E)-isoeugenol [trans-isoeugenol]: CHEBI:50545; formula C10H12O2, charge 0; SMILES C/C=C/c1ccc(O)c(OC)c1
- acetate: CHEBI:30089; formula C2H3O2, charge -1; SMILES CC(=O)[O-]
- NADP(+) [NADP(3−)]: CHEBI:58349; formula C21H25N7O17P3, charge -3; SMILES NC(=O)c1ccc[n+]([C@@H]2O[C@H](COP(=O)([O-])OP(=O)([O-])OC[C@H]3O[C@@H](n4cnc5c(N)ncnc54)[C@H](OP(=O)([O-])[O-])[C@@H]3O)[C@@H](O)[C@H]2O)c1
Right side:
- (E)-coniferyl acetate [coniferyl acetate]: CHEBI:47905; formula C12H14O4, charge 0; SMILES COc1cc(/C=C/COC(C)=O)ccc1O
- NADPH [NADPH(4−)]: CHEBI:57783; formula C21H26N7O17P3, charge -4; SMILES NC(=O)C1=CN([C@@H]2O[C@H](COP(=O)([O-])OP(=O)([O-])OC[C@H]3O[C@@H](n4cnc5c(N)ncnc54)[C@H](OP(=O)([O-])[O-])[C@@H]3O)[C@@H](O)[C@H]2O)C=CC1
Reaction SMILES (left to right): C/C=C/C1=CC=C(O)C(OC)=C1.CC(=O)[O-].NC(=O)C1=CC=C[N+]([C@@H]2O[C@H](COP(=O)([O-])OP(=O)([O-])OC[C@H]3O[C@@H](N4C=NC5=C4N=CN=C5N)[C@H](OP(=O)([O-])[O-])[C@@H]3O)[C@@H](O)[C@H]2O)=C1>>COC1=CC(/C=C/COC(C)=O)=CC=C1O.NC(=O)C1=CN([C@@H]2O[C@H](COP(=O)([O-])OP(=O)([O-])OC[C@H]3O[C@@H](N4C=NC5=C4N=CN=C5N)[C@H](OP(=O)([O-])[O-])[C@@H]3O)[C@@H](O)[C@H]2O)C=CC1
Status: approved, chemically balanced.
Cross-references: MetaCyc RXN-9246; KEGG R09931

Enzymes curated in Swiss-Prot (2 proteins, 2 organisms):
- Clarkia breweri (Fairy fans) (Eucharidium breweri): IGS1, Isoeugenol synthase 1 (B2WSM8; physiological direction right-to-left; experimental; PMID:18208524)
- Petunia hybrida (Petunia): IGS1, Isoeugenol synthase 1 (Q15GI3; physiological direction right-to-left; experimental; PMID:16782809, PMID:17241449)

Literature: PMID:18987218, PMID:18208524, PMID:16782809, PMID:17241449
